3-hydroxytrichothecene (cpd34948) in ModelSEED biochemistry

formula C15H22O3, charge 0, mass 250.337; SMILES CC1=C[C@H]2O[C@@H]3[C@H](O)C[C@@](C)(C34CO4)[C@@]2(C)CC1; InChIKey ICJDGHMOMSQSLB-PYMBJFBLSA-N

Synonyms: isotrichodermol

MetaCyc CPD-18408

Formed in:
- trichotriol => 2 H2O + 3-hydroxytrichothecene (rxn40573)
Consumed in:
- Acetyl-CoA + 3-hydroxytrichothecene <=> CoA + isotrichodermin (rxn42892)